Possible Homo sapiens genes, matched automatically to the figure's text: XYLT2, SOS1, SOS2, ZHX2, ARAF, BRAF, RAF1, MAP2K7, MAP2K1, MAP2K2, EPHB2, MAPK1, MAPK3, MAPK11, MAPK12, MAPK13, MAPK14, MAPK8, MAPK9, MAPK10

Caption: MAPK signaling pathway
Paper: Mechanism of Abnormal Activation of MEK1 Induced by Dehydroalanine Modification. Yue Zhao, et al. Int J Mol Sci. 2024 Jul;25(13). PMC11242638, F1
Pathway figure: Abnormal Activation of MEK1 Induced by Dehydroalanine Modification
